Caption: Acetyl-CoA production from fatty acid and glucose metabolism in muscle mitochondria. Fatty acids enter the cells by fatty acid transporters. Once in the cell they are activated to fatty acyl-CoA by acyl-CoA synthetase (ACS) before entering the mitochondria. At the level of the outer part of the outer mitochondrial membrane (OMM), fatty acyl-CoAs are bind to carnitine, by carnitine palmitoyltransferase-1 (CPT-1) activity, to form fatty acylcarnitine derivatives which diffuse through the outer mitochondrial membrane. Thus, the formed fatty acylcarnitines are transported across the inner mitochondrial membrane (IMM) via carnitine-acylcarnitine translocase (CACT). In the mitochondrial matrix, CPT-2 converts fatty acylcarnitines back to fatty acyl-CoAs, which enters the β-oxidation pathway, and to free carnitine which can exit from the mitochondria in exchange with other acylcarnitines through CACT. Mitochondrial acetyl-CoA is generated from both β-oxidation of fatty acids and from pyruvate. Pyruvate is formed in the glycolytic pathway form glucose which enters the muscle cell via the glucose transporter type 4 (GLUT4). Pyruvate is transported in the mitochondrial matrix by the pyruvate carrier (MPC) of the inner mitochondrial membrane. Once in the mitochondria, pyruvate is converted into acetyl-CoA throughout the complex of the pyruvate dehydrogenase (PDH). This acetyl-CoA, together with that formed in the β-oxidation pathway can enter the tricarboxylic acid cycle (TCA cycle) to produce equivalent donors in the form of NADH (H+) and FADH2 which are oxidized in the mitochondrial electron transport chain to produce ATP.
Paper: Carnitine in Human Muscle Bioenergetics: Can Carnitine Supplementation Improve Physical Exercise?. Antonio Gnoni, et al. Molecules. 2020 Jan;25(1):182. PMC6982879, F1
Pathway figure: Acetyl-CoA production from fatty acid and glucose metabolism in muscle mitochondria
